Pathway figure: NAD+ in COVID-19 and viral infections
Paper: NAD+ in COVID-19 and viral infections. Minyan Zheng, et al. Trends Immunol. 2022 Apr;43(4):283-295. PMC8831132, F1
Text mining of the figure suggests these Homo sapiens genes: ACMSD, PARP1, ACY1, CD38, NRK, NAMPT, SARM1

Caption: NAD+ metabolism and points of pharmacological intervention.Enzymes involved in NAD+ biosynthesis and hydrolysis play important roles in inflammation and immunity. Biosynthetic pathways include the NAD+ salvage pathway, which recycles nicotinamide to form NMN, then NAD+, and the de novo pathway that begins with tryptophan. Hydrolysis of NAD+ is largely carried out by PARPs, which tag target proteins with poly- or mono-(ADP ribose); sirtuins, which remove acyl groups and create O-acyl-ADP-ribose; and CD38, BST, and SARM1, which create (cyclic)-ADP-ribose []. There are multiple points of potential pharmacological intervention throughout NAD+metabolic pathways. Created with BioRender.com. Abbreviations: i, inhibitor; NAMPT, nicotinamide phosphoribosyltransferase; NMN, nicotinamide mononucleotide; NR, nicotinamide ribose; NSP3, nonstructural protein 3; PARP, poly(ADP-ribose) polymerase; SARM1, sterile alpha and TIR motif containing 1; SIRT, sirtuin.
